delta-(L-2-Aminoadipyl)-L-cysteinyl-D-valine + Oxygen <=> Isopenicillin N + 2 H2O
KEGG reaction R04872

## Equation
delta-(L-2-Aminoadipyl)-L-cysteinyl-D-valine + Oxygen <=> Isopenicillin N + 2 H2O

## Compounds
- H2O (C00001, H2O)
- Oxygen (C00007, O2)
- delta-(L-2-Aminoadipyl)-L-cysteinyl-D-valine (C05556, C14H25N3O6S)
- Isopenicillin N (C05557, C14H21N3O6S)

## Substrate-product pairs
- delta-(L-2-Aminoadipyl)-L-cysteinyl-D-valine / Isopenicillin N (RC01229)

## Pathways
- Penicillin and cephalosporin biosynthesis (map00311)
- Metabolic pathways (map01100)
- Biosynthesis of secondary metabolites (map01110)

## Modules
- Penicillin biosynthesis, aminoadipate + cycteine + valine => penicillin (M00672)
- Cephamycin C biosynthesis, aminoadipate + cycteine + valine => cephamycin C (M00673)

## Enzymes
- isopenicillin-N synthase (EC 1.21.3.1)

## Orthologs
- isopenicillin-N synthase (PCBC, K04126)

## Comment
- multi-step reaction

## Cross-references
- RHEA: 22431
